Curated chemical-gene interactions, Comparative Toxicogenomics Database
Organism: Homo sapiens

The compound results in decreased activity of protein:
- ERN1 (PMID 30280407)

Interactions in context:
- the compound inhibits the reaction [Palmitic Acid inhibits the reaction [INS protein results in increased phosphorylation of AKT1 protein]] (PMID 32283200)
- the compound inhibits the reaction [Riluzole results in increased degradation of and results in decreased expression of AR protein] (PMID 30280407)
- the compound inhibits the reaction [Cadmium Chloride results in increased cleavage of CASP1 protein] (PMID 30796460)
- the compound inhibits the reaction [Cadmium Chloride results in increased expression of CASP1 mRNA] (PMID 30796460)
- the compound inhibits the reaction [Cadmium Chloride results in increased expression of ERN1 protein] (PMID 29444456, 33813002)
- the compound inhibits the reaction [Cadmium Chloride results in increased expression of GSDMD mRNA] (PMID 30796460)
- the compound inhibits the reaction [Cadmium Chloride results in increased expression of IL18 mRNA] (PMID 30796460)
- the compound inhibits the reaction [Cadmium Chloride results in increased cleavage of IL1B protein] (PMID 30796460)
- the compound inhibits the reaction [Cadmium Chloride results in increased expression of IL1B mRNA] (PMID 30796460)
- the compound inhibits the reaction [[Linuron co-treated with IL1B protein co-treated with TNF protein] results in increased splicing of XBP1 mRNA] (PMID 30661753)
- the compound inhibits the reaction [Linuron promotes the reaction [[IL1B protein co-treated with TNF protein] results in increased expression of NOS2 mRNA]] (PMID 30661753)
- the compound inhibits the reaction [Palmitic Acid inhibits the reaction [INS1 protein results in increased uptake of 2-(N-(7-nitrobenz-2-oxa-1,3-diazol-4-yl)amino)-2-deoxyglucose]] (PMID 32283200)
- the compound inhibits the reaction [Cadmium Chloride results in increased expression of MAP3K5 protein] (PMID 29444456)
- the compound inhibits the reaction [Cadmium Chloride results in increased expression of NFE2L2 protein] (PMID 30796460)
- the compound inhibits the reaction [Cadmium Chloride results in increased expression of NLRP3 mRNA] (PMID 30796460)
- the compound inhibits the reaction [Cadmium Chloride results in increased expression of NLRP3 protein] (PMID 30796460)
- the compound inhibits the reaction [Cadmium Chloride results in increased expression of PYCARD mRNA] (PMID 30796460)
- the compound inhibits the reaction [Cadmium Chloride results in increased expression of XBP1 protein alternative form] (PMID 29444456, 33813002)

Effects on cell and tissue processes:
- the compound results in decreased cellular respiration, in Neurons, Cell Line, Tumor, Mitochondria (PMID 37482139)
- [the compound results in decreased activity of ERN1 protein] which results in increased negative regulation of ribonuclease activity, in Kidney Tubules, Proximal, Epithelial Cells, Cell Line (PMID 33813002)
- the compound inhibits the reaction [Cadmium Chloride results in decreased plasma membrane organization], in Kidney Tubules, Proximal, Epithelial Cells, Cell Line (PMID 30796460)
- the compound inhibits the reaction [Cadmium Chloride results in increased positive regulation of apoptotic process], in Kidney Tubules, Proximal, Cell Line (PMID 29444456)
- the compound inhibits the reaction [Cadmium Chloride results in increased positive regulation of apoptotic process], in Kidney Tubules, Proximal, Epithelial Cells, Cell Line (PMID 33813002)
- the compound affects the reaction [Adenosine Diphosphate affects regulation of mitochondrial membrane potential], in Neurons, Cell Line, Tumor, Mitochondria (PMID 37482139)
- the compound affects the reaction [Rotenone affects regulation of mitochondrial membrane potential], in Neurons, Cell Line, Tumor, Mitochondria (PMID 37482139)
- the compound affects the reaction [Succinic Acid affects regulation of mitochondrial membrane potential], in Neurons, Cell Line, Tumor, Mitochondria (PMID 37482139)

Compound: STF 083010 (MeSH C556690)
